Pathway figure: G-protein-coupled-receptor-dependent Ca2+ entry and Ca2+ transient patterns in neural stem cells
Paper: Calcium and Ca2+-Binding Proteins Regulate Microtubule and Cytoskeletal Dynamics During Mammalian Corticogenesis. Diana Sarahi De la Merced-García, et al. Brain Sci. 2026 May;16(5). PMC13204136, F1
Automatic matches of the figure's words to Homo sapiens gene names (unchecked): STIM2, STIM1, AURKA

Caption: G-protein-coupled-receptor-dependent Ca2+ entry and Ca2+ transient patterns in neural stem cells. (A) Downstream signaling after agonist binding to a Gαq/11-coupled G-protein-coupled receptor (GPCR). GPCR activation stimulates phospholipase C (PLC), generating IP3 and DAG, triggering Ca2+ release from the endoplasmic reticulum (ER) via IP3 receptors, which further promotes Ca2+ influx through transient receptor potential canonical (TRPC) and Ca2+ release-activated Ca2+ (CRAC; ORAI) channels. Elevated Ca2+ engages Ca2+-binding proteins (CaBPs) that regulate cytoskeletal dynamics. (B–D) Representative patterns of spontaneous Ca2+ transients observed in cortical neuroepithelium/radial glia and their related pathways: (B) slow, sporadic, unsynchronized oscillations involving Ca2+/calmodulin (CaM), Ca2+/calmodulin-dependent kinases (CaMKs), cyclin-dependent kinase (CDK) for growing phase 1 (G1) to synthesis (S) and for growing phase 2 (G2) to mitosis/cytokinesis (M) transitions; (C) synchronous Ca2+ increase between dividing sister cells involving CaM and Aurora kinase A (AURKA); and (D) multicellular Ca2+ waves propagated through gap junctions through time (t). For (B–D), the upper traces depict representative Ca2+ transients, and cell color indicates relative intracellular Ca2+ levels (yellow, elevated; blue, low). Created in https://BioRender.com/aiiw8bj (accessed on 18 April 2026)
